Pathway: tRNA-queuosine biosynthesis
Organism: Yersinia pestis bv. Antiqua (strain Angola)

Class: tRNA modification

Member: S-adenosylmethionine:tRNA ribosyltransferase-isomerase, gene queA (YpAngola_A3385), UniProt A9R352, EC 2.4.99.17
  7-aminomethyl-7-carbaguanosine(34) in tRNA + S-adenosyl-L-methionine = epoxyqueuosine(34) in tRNA + adenine + L-methionine + 2 H(+) [RHEA:32155]
  Location: Cytoplasm
  Evidence for the pathway: by sequence model
Member: NADPH-dependent 7-cyano-7-deazaguanine reductase, gene queF (YpAngola_A3157), UniProt A9R2J3, EC 1.7.1.13
  7-aminomethyl-7-carbaguanine + 2 NADP(+) = 7-cyano-7-carbaguanine + 2 NADPH + 3 H(+) [RHEA:13409]
  Location: Cytoplasm
  Evidence for the pathway: by sequence model
Member: Queuine tRNA-ribosyltransferase, gene tgt (YpAngola_A3384), UniProt A9R351, EC 2.4.2.29
  7-aminomethyl-7-carbaguanine + guanosine(34) in tRNA = 7-aminomethyl-7-carbaguanosine(34) in tRNA + guanine [RHEA:24104]
  Cofactors: Zn(2+)
  Function: Catalyzes the base-exchange of a guanine (G) residue with the queuine precursor 7-aminomethyl-7-deazaguanine (PreQ1) at position 34 (anticodon wobble position) in tRNAs with GU(N) anticodons (tRNA-Asp, -Asn, -His and -Tyr). Catalysis occurs through a double-displacement mechanism. The nucleophile active site attacks the C1' of nucleotide 34 to detach the guanine base from the RNA, forming a covalent enzyme-RNA intermediate. The proton acceptor active site deprotonates the incoming PreQ1, allowing a nucleophilic attack on the C1' of the ribose to form the product. After dissociation, two additional enzymatic reactions on the tRNA convert PreQ1 to queuine (Q), resulting in the hypermodified nucleoside queuosine (7-(((4,5-cis-dihydroxy-2-cyclopenten-1-yl)amino)methyl)-7-deazaguanosine).
  Evidence for the pathway: by sequence model
